EC 3.7.1.3: kynureninase (BRENDA) (part 3 of 3)
Reaction: L-kynurenine + H2O = anthranilate + L-alanine

Post-translational modification:
- no modification; Cavia porcellus, Mus musculus, Rattus norvegicus, Oryctolagus cuniculus, Pseudomonas fluorescens, Homo sapiens [Allegri 2003, Momany 2004, Gawandi 2004, Fitzgerald 2001, Walsh 2003, Heiss 2003]

Variants:
- cosmid pRA3 corrects trpA mutants of Rhizobium leguminosarum; Rhizobium leguminosarum [Li 2005]
- cosmid pRA3 corrects trpA, trpB and trpC mutants in Escherichia coli; Escherichia coli [Li 2005]
- D132A (has lower activity and binds pyridoxal 5'-phosphate weakly); Pseudomonas fluorescens [Momany 2004]
- D132A (has lower activity and weaklier pyridoxal-5'-phosphate binding than that of wild-type enzyme); Pseudomonas fluorescens [Momany 2004]
- D132A (mutation results in reduced catalytic activity with L-kynurenine and beta-benzoyl-L-alanine, but not O-benzoyl-L-serine. The mutant enzyme can form quinonoid and vinylogous amide intermediates with beta-benzoyl-L-alanine, similar to wild-type enzyme. The mutant enzyme reacts more slowly with beta-benzoyl-L-alanine and benzaldehyde to form an aldol product absorbing at 490 nm than wild-type); Pseudomonas fluorescens [Phillips 2019]
- D132E (has good activity and pyridoxal 5'-phosphate binding stronger than that of the wild-type enzyme); Pseudomonas fluorescens [Momany 2004]
- D132E (has good activity and stronger pyridoxal-5'-phosphate binding than that of wild-type enzyme); Pseudomonas fluorescens [Momany 2004]
- D132E (mutation results in reduced catalytic activity with L-kynurenine and beta-benzoyl-L-alanine, but not O-benzoyl-L-serine. The mutant enzyme can form quinonoid and vinylogous amide intermediates with beta-benzoyl-L-alanine, similar to wild-type enzyme. The mutant enzyme reacts more slowly with beta-benzoyl-L-alanine and benzaldehyde to form an aldol product absorbing at 490 nm than wild-type); Pseudomonas fluorescens [Phillips 2019]
- D201A (has very low activity and binds pyridoxal-5'-phosphate weakly, and expresses poorly, giving large amounts of insoluble inclusion bodies and very low levels of soluble protein); Pseudomonas fluorescens [Momany 2004]
- D201A (has very low activity, less than 0.01% of that of the wild-type enzyme, binds pyridoxal 5'-phosphate weakly); Pseudomonas fluorescens [Momany 2004]
- D201E (has good activity and pyridoxal 5'-phosphate binding stronger than that of the wild-type enzyme); Pseudomonas fluorescens [Momany 2004]
- D201E (has good activity and stronger pyridoxal-5'-phosphate binding than that of wild-type enzyme); Pseudomonas fluorescens [Momany 2004]
- D201E (mutation results in reduced catalytic activity with L-kynurenine and beta-benzoyl-L-alanine, but not O-benzoyl-L-serine. The mutant enzyme can form quinonoid and vinylogous amide intermediates with beta-benzoyl-L-alanine, similar to wild-type enzyme. The mutant enzyme reacts more slowly with beta-benzoyl-L-alanine and benzaldehyde to form an aldol product absorbing at 490 nm than wild-type); Pseudomonas fluorescens [Phillips 2019]
- H102W/N333T (the mutant shows complete reversal of substrate specificity between 3-hydroxy-L-kynurenine and L-kynurenine); Homo sapiens [Lima 2009]
- H102W/S332G/N333T (the mutant shows complete reversal of substrate specificity between 3-hydroxy-L-kynurenine and L-kynurenine); Homo sapiens [Lima 2009]
- N333T (the mutant reveals a 9fold decrease in kcat for L-kynurenine, but no change in Km, the mutant has weaker 3-hydroxy-L-kyrenine binding (6fold higher Km) and kcat at least 1100times slower than wild type Kynase); Homo sapiens [Lima 2009]
- S332G/N333T the (mutant shows a very slight preference for L-kynurenine over 3-hydroxy-L-kynurenine); Homo sapiens [Lima 2009]
- S36A (the mutant enzyme can form quinonoid and vinylogous amide intermediates with beta-benzoyl-L-alanine, similar to wild-type enzyme. Mutation results in a 230fold reduction of kcat and 30fold reduction in kcat/Km with L-kynurenine, but very little effect on the reaction of O-benzoyl-L-serine. The rate-determining step in the reaction of thje mutant enzyme the Cbeta-Cgamma bond cleavage); Pseudomonas fluorescens [Phillips 2019]
- T102I (the mutation leads to a marked decrease in kynureninase activity and causes the red body coloration in the Bombyx mori red blood strain); Bombyx mori [Meng 2009]
- T198A (screening of cDNA from KYNU revealed homozygosity for a c.593A>G substitution in exon 7 in the proband, leading to a threonine-to-alanine shift, T198A, in kynureninase); Homo sapiens [Christensen 2007]
- Y226F (mutation results in very low activity, about 0.1%, with L-kynurenine); Pseudomonas fluorescens [Phillips 2019]
- Y226F (site-directed mutagenesis, the mutant has approximately 3000fold lower activity than wild-type, and does not show the pKa values of 6.8 on kcat and 6.5 and 8.8 on kcat/Km seen for the wild-type enzyme); Pseudomonas fluorescens [Phillips 2014]

Subunits:
- dimer; Rattus norvegicus, Suncus murinus, Pseudomonas fluorescens [Soda 1979, Okuno 1991, Momany 2004]
- dimer (2 * 46000, SDS-PAGE); Pseudomonas marginalis [Soda 1979]
- dimer (2 * 50000); Neurospora crassa [Soda 1979]
- dimer (2 * 55000, SDS-PAGE); Rattus norvegicus [Stevens 1985, Takeuchi 1980]
- homodimer (native enzyme, 2 * 52500, disc gel electrophoresis); Homo sapiens [Walsh 2002]

Molecular weight:
- 100000 Da; Pseudomonas marginalis [Moriguchi 1973a]
- 100000 Da (gel filtration); Sus scrofa [Tanizawa 1979d]
- 100000 Da (sedimentation equilibrium method); Pseudomonas marginalis [Moriguchi 1973b, Soda 1979]
- 105000 Da; Neurospora crassa [Tanizawa 1979b]
- 105000 Da (gel filtration); Neurospora crassa [Tanizawa 1976, Soda 1979]
- 110000 Da; Suncus murinus [Okuno 1991]
- 110000 Da (constitutive and inducible enzyme, gel filtration); Neurospora crassa [Soda 1979, Tanizawa 1979c]
- 130000 Da; Homo sapiens [Okuno 1991]
- 45790 Da (ESI-MS); Pseudomonas fluorescens [Koushik 1997]
- 45820 Da (MALDI-TOF); Pseudomonas fluorescens [Koushik 1997]
- 46000 Da (2 * 46000, SDS-PAGE); Pseudomonas marginalis [Soda 1979]
- 48600 Da (calculated from amino acid sequence); Bombyx mori [Meng 2009]
- 49000 Da (approximately 49000 Da, SDS-PAGE); Bombyx mori [Meng 2009]
- 50000 Da (2 * 50000); Neurospora crassa [Soda 1979]
- 52400 Da (recombinant enzyme, MALDI-TOF MS); Homo sapiens [Walsh 2002]
- 52400 Da (recombinant enzyme, SDS-PAGE); Homo sapiens [Walsh 2003]
- 52500 Da (native enzyme, 2 * 52500, disc gel electrophoresis); Homo sapiens [Walsh 2002]
- 55000 Da (2 * 55000, SDS-PAGE); Rattus norvegicus [Stevens 1985, Takeuchi 1980]
- 82000 Da; Streptomyces parvulus [Troost 1980]
- 91000 Da (gel filtration); Pseudomonas marginalis [Moriguchi 1973b]
- 92000 Da (gel filtration); Pseudomonas marginalis [Soda 1979]
- 95000 Da; Rattus norvegicus [Okuno 1991]
- 95000 Da (native enzyme, disc gel electrophoresis without SDS and mercaptoethanol); Homo sapiens [Walsh 2002]
- 95000 Da (sucrose density gradient centrifugation); Rattus norvegicus [Takeuchi 1980]

pH optimum:
- 7 (activity assay); Homo sapiens [Lima 2007]
- 7 (assay at); Priestia megaterium [Bouknight 1975]
- 7.8-8.5; Rattus norvegicus [Takeuchi 1980]
- 8; Rattus norvegicus, Pseudomonas marginalis [Knox 1952, Moriguchi 1973a, Moriguchi 1973b, Soda 1979]
- 8 (assay at); Homo sapiens, Pseudomonas fluorescens [Maitrani 2013, Phillips 2014]
- 8.1; Neurospora crassa [Jacoby 1953b]
- 8.3; Homo sapiens [Walsh 2002]
- 8.5; Neurospora crassa, Pseudomonas fluorescens, Sus scrofa [Tanizawa 1976, Soda 1979, Tanizawa 1979d]
- 8.5 (constitutive enzyme); Neurospora crassa [Soda 1979, Tanizawa 1979c]

pH range:
- 5.5-9.5; Neurospora crassa [Tanizawa 1976]

Temperature optimum:
- 25 °C (assay at); Priestia megaterium [Bouknight 1975]
- 37 °C (activity assay); Homo sapiens [Lima 2007]
- 37 °C (assay at); Homo sapiens, Pseudomonas fluorescens [Maitrani 2013, Phillips 2014]

Temperature range:
- 20-37 °C; Neurospora crassa [Jacoby 1953b]

pH stability:
- 5.2; Neurospora crassa [Jacoby 1953b]
- 5.8-8; Pseudomonas marginalis [Moriguchi 1973b]

Storage:
- -78ºC, 0.1 mM potassium phosphate buffer, 0.2 mM pyridoxal 5'-phosphate, pH 8.0, 1 year, stable; Pseudomonas fluorescens [Momany 2004]
- -78ºC, 5 mM potassium phosphate buffer, 0.2 mM pyridoxal 5'-phosphate, pH 8.0, 1 month, loses 4% of activity; Pseudomonas fluorescens [Momany 2004]
- -80ºC, pyridoxal 5'-phosphate, more than 12 months, no loss of activity; Homo sapiens [Walsh 2002]
- -80ºC, without pyridoxal 5'-phosphate, more than 12 months, no loss of activity; Homo sapiens [Walsh 2002]
- 4°C, phosphate buffer, pH 7.2, 0.02 mM pyridoxal-5'-phosphate, 1 week; Pseudomonas marginalis [Moriguchi 1973b]
- 4ºC, 5 mM potassium phosphate buffer, 0.2 mM pyridoxal 5'-phosphate, pH 8.0, 1 week, loses 40% of activity; Pseudomonas fluorescens [Momany 2004]
- 4ºC, pyridoxal 5'-phosphate, up to 2 weeks, stable; Homo sapiens [Walsh 2002]
- 70% saturated solution of ammonium sulfate containing 1 mM EDTA, 1 mM dithiothreitol, and 0.05 mM pyridoxal 5'-phosphate, 2 months; Rattus norvegicus [Takeuchi 1980]
- 78°C, phosphate buffer, 1 year; Pseudomonas fluorescens [Momany 2004]

Crystal structure:
- by hanging-drop vapor diffusion method at room temperature, to 1.85 A resolution, Lys-227 is the pyridoxal-5'-phosphate binding residue near the pyridoxal-5'-phosphate nitrogen, but Asp-132 is also strictly conserved and at a similar distance from the pyridinium nitrogen, Tyr-226 donates a hydrogen bond to the phosphate of pyridoxal-5'-phosphate, Trp-256 donates a hydrogen bond to the phosphate through the indole N1-hydrogen; Pseudomonas fluorescens [Momany 2004]
- crystals of recombinant kynureninase that diffracted to 2.0 A are obtained, and the atomic structure of the PLP-bound holoenzyme is determined by molecular replacement using the Pseudomonas fluorescens structure as the phasing model; Homo sapiens [Lima 2007]
- performed using the hanging-drop vapor diffusion technique; Pseudomonas fluorescens [Momany 2004]
- the wild type enzyme is cocrystallized with 3-hydroxyhippuric acid, using the modified microbatch under oil technique at 25?C, with 0.05 M MgCl2, 0.1 M Tris (pH 8.0), and 25% (w/v) PEG 3000; Homo sapiens [Lima 2009]

Cloning:
- expressed in Escherichia coli; Bombyx mori [Meng 2009]
- expressed in Escherichia coli DH-5alpha cells; Pseudomonas fluorescens [Kumar 2010]
- expression in Escherichia coli; Pseudomonas fluorescens [Momany 2004, Gawandi 2004]
- expression in Sf9 insect cells; Homo sapiens [Fitzgerald 2001]
- expression in Spodoptera frugiperda cells; Homo sapiens [Walsh 2002]
- expression of the recombinant enzyme in Escherichia coli strain BL21(DE3); Homo sapiens [Maitrani 2013]
- expression of the recombinant enzyme in Escherichia coli strain DH5alpha; Pseudomonas fluorescens [Maitrani 2013, Phillips 2014]
- into a pET100 plasmid for expression in Escherichia coli BL21DE3 cells; Homo sapiens [Lima 2007]
- into vector pTZKYN and transformed in Escherichia coli XL-1 Blue cells; Pseudomonas fluorescens [Gawandi 2004]
- overexpression is achieved with the Bac-to-Bac baculovirus expression system; Homo sapiens [Walsh 2003]
- subcloned into pSapKO-WT and transformed into Escherichia coli B834(DE3); Pseudomonas fluorescens [Momany 2004]

Purification:
- by chromatography on phenyl-Sepharose; Pseudomonas fluorescens [Gawandi 2004]
- by protamine sulfate precipitation, ammonium sulfate precipitation, DEAE-Sepharose 6B column, Sephadex G-100 column, Mono-Q HR 5/5 column, 50-80fold; Pseudomonas fluorescens [Fitzgerald 2001]
- by strong cationic column, strong anion exchange column and hydroxyapatite column; Homo sapiens [Walsh 2003]
- constitutive and inducible enzyme; Neurospora crassa [Soda 1979]
- His GraviTrap nickel affinity column chromatography; Bombyx mori [Meng 2009]
- recombinant enzyme from Escherichia coli strain BL21(DE3); Homo sapiens [Maitrani 2013]
- recombinant enzyme from Escherichia coli strain DH5alpha; Pseudomonas fluorescens [Maitrani 2013, Phillips 2014]
- recombinant enzyme, ammonium sulfate precipitation, DEAE-Sepharose CL-6B affinity column, hydroxyapatite column, strong anion-exchange column at pH 8.6, strong cation-exchange column at pH 6.0 strong anion-exchange column at pH 6.0, 60fold; Homo sapiens [Walsh 2002]
- recombinant enzyme, by centrifugation, protamine sulfate precipitation, HiTrap Q column, omega-aminohexylagarose column, second HiTrap Q column and phenyl-Sepharose column; Pseudomonas fluorescens [Momany 2004]
- using a Ni-CAM resin column; Homo sapiens [Lima 2007]

Application:
- cosmid pRA3 contains a trp operon that resembles that of the pathogen Chlamydophila caviae, containing the unusual kynU gene, which specifies kynureinase; Escherichia coli, Rhizobium leguminosarum [Li 2005]
- drug development (the enzym eis a target for the design of potent and/or selective inhibitors of bacterial kynureninase); Pseudomonas fluorescens [Maitrani 2013]
- drug development (the enzyme is a target for the design of potent and/or selective inhibitors of human kynureninase); Homo sapiens [Maitrani 2013]
- medicine; Pseudomonas fluorescens [Phillips 1991]
- medicine (NAD+ biosynthesis); Rattus norvegicus, Neurospora crassa, Streptomyces parvulus, Pseudomonas marginalis, Oryctolagus cuniculus, Pseudomonas fluorescens [Stevens 1985, Tanizawa 1979c, Takeuchi 1980, Troost 1980, Kishore 1984, Fujigaki 1998, Koushik 1998, Cyr 1999]
- medicine (progressive decline in the enzyme activity involved in tryptophan metabolism along the kynurenine pathway in rat tissue with age); Rattus norvegicus [Comai 2005]
- medicine (tryptophan metabolism); Rattus norvegicus, Sus scrofa, Aspergillus niger, Pseudomonas fluorescens, Penicillium roqueforti, Rhizopus stolonifer, Neurospora crassa, Cavia porcellus, Mus musculus, Homo sapiens, Saccharomyces cerevisiae, Bos taurus, Canis lupus familiaris, Pseudomonas marginalis, Chondrichthyes, aves, Xanthomonas arboricola pv. pruni, Testudines, amphibia, Streptomyces parvulus, Suncus murinus, Oryctolagus cuniculus, Meriones unguiculatus [Knox 1952, Wiss 1956, Shetty 1975, Tanizawa 1976, Tanizawa 1979b, Soda 1979, Tanizawa 1979c, Takeuchi 1980, Troost 1980, Okuno 1991, Carpenedo 1994, Moroni 1996, Giordani 1996, Fujigaki 1998, Phillips 1998, Koushik 1998, Cyr 1999]
- medicine (xanthurenic aciduria is linked to a mutation in the gene encoding kynureninase); Homo sapiens [Christensen 2007]
- synthesis (of inhibitors of kynureninase could prove to be useful in the development of the successful treatment regimen for neurological disorders such as septicemia, AIDS related dementia, Lyme disease, Huntington's and Alzheimer's disease); Homo sapiens, Pseudomonas fluorescens, Rattus norvegicus [Fitzgerald 2001, Walsh 2003]

Names used:
- HsKynase; Homo sapiens [Maitrani 2013]
- Kynase; Homo sapiens, Pseudomonas fluorescens, Rattus norvegicus [Lima 2009, Kumar 2010, Feng 2012]
- KYNU; Bombyx mori, Homo sapiens [Meng 2009, Liu 2019]
- kynureninase; Homo sapiens [Lima 2007, Christensen 2007]
- L-kynurenine hydrolase; Cavia porcellus, Mus musculus, Rattus norvegicus, Oryctolagus cuniculus, Pseudomonas fluorescens, Homo sapiens [Allegri 2003, Momany 2004, Gawandi 2004, Fitzgerald 2001, Walsh 2002, Allegri 2004, Comai 2005]
- PfKynase; Pseudomonas fluorescens [Maitrani 2013]

References:
[Stevens 1985] Stevens, J.L. Isolation and characterization of a rat liver enzyme with both cysteine conjugate beta-lyase and kynureninase activity (1985), J. Biol. Chem., 260, 7945-7950.
[Jacoby 1953b] Jacoby, W.B.; Bonner, D.M. Kynureninase from Neurospora: Purification and properties (1953), J. Biol. Chem., 205, 699-707.
[Knox 1952] Knox, W.E. The relation of liver kynureninase to tryptophan metabolism in pyridoxine deficiency (1952), Biochem. J., 53, 379-385.
[Wiss 1956] Wiss, O.; Weber, F. Die Reindarstellung der Kynureninase (1956), Hoppe-Seyler's Z. Physiol. Chem., 304, 232-240.
[Moriguchi 1973a] Moriguchi, M.; Soda, K. Transamination reaction catalyzed by kynureninase and control of the enzyme activity (1973), Biochemistry, 12, 1974-2980.
[Moriguchi 1973b] Moriguchi, M.; Yamamoto, T.; Soda, K. Properties of crystalline Kynureninase from Pseudomonas marginalis (1973), Biochemistry, 12, 2969-2974.
[Shetty 1975] Shetty, A.S.; Gaertner, F.H. Kynureninase-type enzymes of Penicillium roqueforti, Aspergillus niger, Rhizopus stolonifer, and Pseudomonas fluorescens: Further evidence for distinct kynureninase and hydroxykynureninase activities (1975), J. Bacteriol., 122, 235-244.
[Tanizawa 1976] Tanizawa, K.; Yamamoto, T.; Soda, K. Crystalline inducible kynureninase of Neurospora crassa (1976), FEBS Lett., 70, 235-238.
[Tanizawa 1979b] Tanizawa, K.; Soda, K. Inducible and constitutive kynureninases. Control of the inducible enzyme activity by transamination and inhibition of the constitutive enzyme by 3-hydroxyanthranilate (1979), J. Biochem., 86, 499-508.
[Soda 1979] Soda, K.; Tanizawa, K. Kynureninases: Enzymological properties and regulation mechanism (1979), Adv. Enzymol. Relat. Areas Mol. Biol., 49, 1-40.
[Tanizawa 1979c] Tanizawa, K.; Soda, K. Comparison of inducible and constitutive kynureninases of Neurospora crassa (1979), J. Biochem., 85, 1367-1375.
[Tanizawa 1979d] Tanizawa, K.; Soda, K. Purification and properties of pig liver kynureninase (1979), J. Biochem., 85, 901-906.
[Takeuchi 1980] Takeuchi, F.; Otsuka, H.; Shibata, Y. Purification and properties of kynureninase from rat liver (1980), J. Biochem., 88, 987-994.
[Troost 1980] Troost, T.; Hitchcock, M.J.M.; Katz, E. Distinct kynureninase and hydroxykynureninase enzymes in an actinomycin-producing strain of Streptomyces parvulus (1980), Biochim. Biophys. Acta, 612, 97-106.
[Kishore 1984] Kishore, G.M. Mechanism-based inactivation of bacterial kynureninase by beta-substituted amino acids (1984), J. Biol. Chem., 259, 10669-10674.
[Okuno 1991] Okuno, E.; Kido, R. Kynureninase and kynurenine 3-hydroxylase in mammalian tissues (1991), Adv. Exp. Med. Biol., 294, 167-176.
[Phillips 1991] Phillips, R.S.; Dua, R.K. Stereochemistry and mechanism of aldol reactions catalyzed by kynureninase (1991), J. Am. Chem. Soc., 113, 7385-7388.
[Carpenedo 1994] Carpenedo, R.; Chiarugi, A.; Russi, P.; Lombardi, G.; Carlำ, V.; Pellicciari, R.; Mattoli, L.; Moroni, F. Inhibitors of kynurenine hydroxylase and kynureninase increase cerebral formation of kynurenate and have sedative and anticonvulsant activities (1994), Neuroscience, 61, 237-244.
[Moroni 1996] Moroni, F.; Carpenedo, R.; Chiarugi, A. Kynurenine hydroxylase and kynureninase inhibitors as tools to study the role of kynurenine metabolites in the central nervous system (1996), Adv. Exp. Med. Biol., 398, 203-210.
[Giordani 1996] Giordani, A.; Corti, L.; Cini, M.; Marconi, M.; Pillan, A.; Ferrario, R.; Schwarcz, R.; Guidetti, P.; Speciale, C.; Varasi, M. Benzoylalanine analogues as inhibitors of rat brain kynureninase and kynurenine 3-hydroxylase (1996), Adv. Exp. Med. Biol., 398, 499-505.
[Koushik 1997] Koushik, S.V.; Sundararaju, B.; McGraw, R.A.; Phillips, R.S. Cloning, sequence, and expression of kynureninase from Pseudomonas fluorescens (1997), Arch. Biochem. Biophys., 34, 301-308.
[Fujigaki 1998] Fujigaki, S.; Saito, K.; Takemura, M.; Fujii, H.; Wada, H.; Noma, A.; Seishima, M. Species differences in L-tryptophan-kynurenine pathway metabolism: quantification of anthranilic acid and its related enzymes (1998), Arch. Biochem. Biophys., 358, 329-335.
[Phillips 1998] Phillips, R.S.; Sundararaju, B.; Koushik, S.V. The catalytic mechanism of kynureninase from Pseudomonas fluorescens: Evidence for transient quinonoid and ketimine intermediates from rapid-scanning stopped-flow spectrophotometry (1998), Biochemistry, 37, 8783-8789.
[Koushik 1998] Koushik, S.V.; Moore III, J.A.; Sundararaju, B.; Phillips, R.S. The catalytic mechanism of kynureninase from Pseudomonas fluorescens: Insights from the effects of pH and isotopic substitution on steady-state and pre-steady-state kinetics (1998), Biochemistry, 37, 1376-1382.
[Cyr 1999] Cyr, L.V.; Newton, M.G.; Phillips, R.S Stereospecificity of Pseudomonas fluorescens kynureninase for diastereomers of beta-methylkynurenine (1999), Bioorg. Med. Chem., 7, 1497-1503.
[Allegri 2003] Allegri, G.; Bertazzo, A.; Biasiolo, M.; Costa, C.V.; Ragazzi, E. Kynurenine pathway enzymes in different species of animals (2003), Adv. Exp. Med. Biol., 527, 455-463.
[Momany 2004] Momany, C.; Levdikov, V.; Blagova, L.; Lima, S.; Phillips, R.S. Three-dimensional structure of kynureninase from Pseudomonas fluorescens (2004), Biochemistry, 43, 1193-1203.
[Gawandi 2004] Gawandi, V.B.; Liskey, D.; Lima, S.; Phillips, R.S. Reaction of Pseudomonas fluorescens kynureninase with beta-benzoyl-L-alanine: Detection of a new reaction intermediate and a change in rate-determining step (2004), Biochemistry, 43, 3230-3237.
[Fitzgerald 2001] Fitzgerald, D.H.; Muirhead, K.M.; Botting, N.P. A comparative study on the inhibition of human and bacterial kynureninase by novel bicyclic kynurenine analogues (2001), Bioorg. Med. Chem., 9, 983-989.
[Walsh 2003] Walsh, H.A.; O'Shea, K.C.; Botting, N.P. Comparative inhibition by substrate analogues 3-methoxy- and 3-hydroxydesaminokynurenine and an improved 3 step purification of recombinant human kynureninase (2003), BMC Biochem., 4, 13.
[Walsh 2002] Walsh, H.A.; Botting, N.P. Purification and biochemical characterization of some of the properties of recombinant human kynureninase (2002), Eur. J. Biochem., 269, 2069-2074.
[Heiss 2003] Heiss, C.; Anderson, J.; Phillips, R.S. Differential effects of bromination on substrates and inhibitors of kynureninase from Pseudomonas fluorescens (2003), Org. Biomol. Chem., 1, 288-295.
[Allegri 2004] Allegri, G.; Ragazzi, E.; Costa, C.V.; Caparrotta, L.; Biasiolo, M.; Comai, S.; Bertazzo, A. Tryptophan metabolism along the kynurenine pathway in diet-induced and genetic hypercholesterolemic rabbits (2004), Clin. Chim. Acta, 350, 41-49.
[Comai 2005] Comai, S.; Costa, C.V.; Ragazzi, E.; Bertazzo, A.; Allegri, G. The effect of age on the enzyme activities of tryptophan metabolism along the kynurenine pathway in rats (2005), Clin. Chim. Acta, 360, 67-80.
[Li 2005] Li, Y.; Wexler, M.; Richardson, D.J.; Bond, P.L.; Johnston, A.W. Screening a wide host-range, waste-water metagenomic library in tryptophan auxotrophs of Rhizobium leguminosarum and of Escherichia coli reveals different classes of cloned trp genes (2005), Environ. Microbiol., 7, 1927-1936.
[Bouknight 1975] Bouknight, R.R.; Sadoff, H.L. Tryptophan catabolism in Bacillus megaterium (1975), J. Bacteriol., 121, 70-76.
[Lima 2007] Lima, S.; Khristoforov, R.; Momany, C.; Phillips, R.S. Crystal structure of Homo sapiens kynureninase (2007), Biochemistry, 46, 2735-2744.
[Christensen 2007] Christensen, M.; Duno, M.; Lund, A.M.; Skovby, F.; Christensen, E. Xanthurenic aciduria due to a mutation in KYNU encoding kynureninase (2007), J. Inherit. Metab. Dis., 30, 248-255.
[Meng 2009] Meng, Y.; Katsuma, S.; Mita, K.; Shimada, T. Abnormal red body coloration of the silkworm, Bombyx mori, is caused by a mutation in a novel kynureninase (2009), Genes Cells, 14, 129-140.
[Lima 2009] Lima, S.; Kumar, S.; Gawandi, V.; Momany, C.; Phillips, R.S. Crystal structure of the Homo sapiens kynureninase-3-hydroxyhippuric acid inhibitor complex: insights into the molecular basis of kynureninase substrate specificity (2009), J. Med. Chem., 52, 389-396.
[Kumar 2010] Kumar, S.; Gawandi, V.B.; Capito, N.; Phillips, R.S. Substituent effects on the reaction of beta-benzoylalanines with Pseudomonas fluorescens kynureninase (2010), Biochemistry, 49, 7913-7919.
[Feng 2012] Feng, Y.; Bowden, B.; Kapoor, V. Ianthellamide A, a selective kynurenine-3-hydroxylase inhibitor from the Australian marine sponge Ianthella quadrangulata (2012), Bioorg. Med. Chem. Lett., 22, 3398-3401.
[Maitrani 2013] Maitrani, C.; Phillips, R.S. Substituents effects on activity of kynureninase from Homo sapiens and Pseudomonas fluorescens (2013), Bioorg. Med. Chem., 21, 4670-4677.
[Phillips 2014] Phillips, R.S.; Scott, I.; Paulose, R.; Patel, A.; Barron, T.C. The phosphate of pyridoxal-5'-phosphate is an acid/base catalyst in the mechanism of Pseudomonas fluorescens kynureninase (2014), FEBS J., 281, 1100-1109.
[Phillips 2019] Phillips, R.; Crocker, M.; Lin, R.; Idowu, O.; McCannon, D.; Lima, S. The roles of Ser-36, Asp-132 and Asp-201 in the reaction of Pseudomonas fluorescens kynureninase (2019), Biochim. Biophys. Acta Proteins Proteom., 1867, 722-731 .
[Liu 2019] Liu, Y.; Feng, X.; Lai, J.; Yi, W.; Yang, J.; Du, T.; Long, X.; Zhang, Y.; Xiao, Y. A novel role of kynureninase in the growth control of breast cancer cells and its relationships with breast cancer (2019), J. Cell. Mol. Med., 23, 6700-6707 .